Pathway figure: Isoleucine, valine, and leucine synthesis pathway
Paper: Endosymbiosis in trypanosomatids: the genomic cooperation between bacterium and host in the synthesis of essential amino acids is heavily influenced by multiple horizontal gene transfers. João MP Alves, et al. BMC Evol Biol. 2013;13:190-190. PMC3846528, F4

Caption: Isoleucine, valine, and leucine synthesis pathway. Metabolites – I: pyruvate; II: threonine; III: 2-oxobutanoate; IV: (S)-2-aceto-2-hydroxybutanoate; V: (R)-3-hydroxy-3-methyl-2-oxopentanoate; VI: (R)-2,3-dihydroxy-3-methylpentanoate; VII: (S)-3-methyl-2-oxopentanoate; VIII: isoleucine; IX: 2-(alpha-hydroxyethyl) thiamine diphosphate; X: (S)-2-acetolactate; XI: 3-hydroxy-3-methyl-2-oxobutanoate; XII: (R)-2,3-dihydroxy-3-methylbutanoate; XIII: 2-oxoisovalerate; XIV: valine; XV: (2S)-2-isopropylmalate; XVI: 2-isopropylmaleate; XVII: (2R,3S)-3-isopropylmalate; XVIII: (2S)-2-isopropyl-3-oxosuccinate; XIX: 4-methyl-2-oxopentanoate; XX: leucine. Enzymes – 1.2.4.1: pyruvate dehydrogenase E1 component subunit alpha; 4.3.1.19: threonine ammonia-lyase; 2.2.1.6: acetolactate synthase small and large subunits; 1.1.1.86: ketol-acid reductoisomerase; 4.2.1.9: dihydroxy-acid dehydratase; 2.6.1.42: branched-chain amino acid transaminase; 2.3.3.13: 2-isopropylmalate synthase; 4.2.1.33: 3-isopropylmalate dehydratase small and large subunits; 1.1.1.85: 3-isopropylmalate dehydrogenase. Abbreviations as for Figure .
